Ligand: Gal-B2-C10
Type: peptide

Targets:
- GAL1 receptor [GALR1] (agonist; pKi 8.9; human; PMID 19199479)
- GAL2 receptor [GALR2] (agonist; pKi 7.8; human; PMID 19199479)